MNXR204704: reaction in the MetaNetX namespace

Reaction: ezetimibe phenoxy glucuronide [side 1] + H(+) [side 1] + ADP [side 1] + phosphate [side 1] = ezetimibe phenoxy glucuronide [side 2] + ATP [side 1] + H2O [side 1]
Mass and charge balanced. Transport between compartments.
Compounds:
- ezetimibe phenoxy glucuronide (MNXM1412522; chebi:232997), C30H29F2NO9, charge 0, SMILES O=C(O)[C@H]1O[C@@H](OC2=CC=C([C@@H]3[C@@H](CC[C@H](O)C4=CC=C(F)C=C4)C(=O)N3C3=CC=C(F)C=C3)C=C2)[C@H](O)[C@@H](O)[C@@H]1O
- H(+) (MNXM1; mnx:PROTON), H, charge 1, SMILES [H+]
- ADP (MNXM40333; chebi:456216), C10H12N5O10P2, charge -3, SMILES NC1=NC=NC2=C1N=CN2[C@@H]1O[C@H](COP(=O)([O-])OP(=O)([O-])[O-])[C@@H](O)[C@H]1O
- phosphate (MNXM9; chebi:43474), HO4P, charge -2, SMILES [H]OP(=O)([O-])[O-]
- ATP (MNXM3; chebi:30616), C10H12N5O13P3, charge -4, SMILES NC1=NC=NC2=C1N=CN2[C@@H]1O[C@H](COP(=O)([O-])OP(=O)([O-])OP(=O)([O-])[O-])[C@@H](O)[C@H]1O
- H2O (WATER; mnx:WATER), H2O, charge 0, SMILES [H]O[H]

The same reaction in each source database:
- VMH EZTMB_GLCabc: Water [cytosol] + ATP [cytosol] + Ezetimibe Glucuronide [extracellular] => h [cytosol] + ADP [cytosol] + hydrogenphosphate [cytosol] + Ezetimibe Glucuronide [cytosol]
